# Tyrosine decarboxylase (Tyrosine decarboxylase 1, ELI5, UniProt Q8RY79)

Organism: Arabidopsis thaliana
Cofactors: Pyridoxal 5'-phosphate
EC: 4.1.1.25
Copies in the complex: 2

## Reactions catalysed
L-Tyrosine => Tyramine + Carbon dioxide
L-Dopa => Dopamine + Carbon dioxide